SNRPB2 (small nuclear ribonucleoprotein polypeptide B)
Signalling relations curated in SPIKE. Organism: Homo sapiens.

Member of: U2 snRNP (complex)
Upstream: MYC activates (+) SNRPB2 by transcription regulation. MYC putative target genes [Zeller 2006, PMID 17093053]
Interacts with: IKBKE (Y2H) [PMID 17145710]; MCC (Y2H) [PMID 17145710]; SNRNP40 (Y2H) [PMID 17145710, 17353931]; HLA-B (Y2H) [PMID 17145710]; SNRPN (Y2H) [PMID 17145710]; SF3A2 [PMID 17332742]; TNIK (Y2H) [PMID 17145710]; RNPS1 (Y2H) [PMID 17145710]; SMYD2 (Y2H) [PMID 17145710]; SNURF (IP) [PMID 17353931]; ATG12 (Y2H) [PMID 17145710]